Sphingosine Kinase: Role in Regulation of Bioactive Sphingolipid Mediators in Inflammation
Sphingosine Kinase: Role in Regulation of Bioactive Sphingolipid Mediators in Inflammation. Ashley J. Snider, et al. Biochimie. ;92(6):707-715. PMC2878898, F1

Production of bioactive sphingolipids ceramide, sphingosine, and S1P occurs through de novo synthesis or the salvage pathway. De novo synthesis involves the condensation of serine and palmitoyl CoA by serine palmitoyl transferase for form 3-keto-sphinganine, which is rapidly reduced to dihydrosphingosine by an NADPH-dependent reductase. Dihydrosphingosine is converted to dihydroceramide with the addition of fatty acyl CoA by dihydroceramide synthase which is desaturated to form ceramide. Ceramide can be converted to glycosphingolipids by glucosylceramide synthase and back to ceramide by glucosylceramidase. Ceramide can also be formed by the salvage pathway through the action of sphinogmyelinases. Ceramide can be phosphorylated to ceramide-1-phosphate or deacylated by ceramidase to form sphingosine. Sphingosine is quickly phosphorylated by sphingosine kinase to form S1P. S1P can be dephosphorylated by S1P phosphatases, forming sphingosine, which can be converted back to ceramide with the addition of free fatty acid by ceramide synthases. S1P can be terminally degraded by S1P lyase to form hexadecanal and phosphoethanolamine. FFA: free fatty acid, Glu-Cer Synthase: glucosylceramide synthase, Glu-CDase: Glucosylceramidase.
